Pathway: adenosylcobalamin biosynthesis
Organism: Clostridium cellulovorans (strain ATCC 35296 / DSM 3052 / OCM 3 / 743B)

Class: Cofactor biosynthesis

Member: Cobalt transport protein CbiM, gene cbiM (Clocel_2220), UniProt D9SNZ5
  Location: Cell membrane; Multi-pass membrane protein
  Function: Part of the energy-coupling factor (ECF) transporter complex CbiMNOQ involved in cobalt import.
  Evidence for the pathway: by sequence model
